# wecA-wzzE-wecBC-rffGHC-wecE-wzxE-wecF-wzyE-rffM

Organism: Escherichia coli K-12 MG1655
Source: RegulonDB 14.5
Location: 3967916-3980696, forward strand
Promoter sequences: the transcription start is the capital letter

Genes in order:
1. wecA (b3784): UDP-N-acetylglucosamine—undecaprenyl-phosphate N-acetylglucosaminephosphotransferase
2. wzzE (b3785): enterobacterial common antigen polysaccharide co-polymerase
3. wecB (b3786): UDP-N-acetylglucosamine 2-epimerase
4. wecC (b3787): UDP-N-acetyl-D-mannosamine dehydrogenase
5. rffG (b3788): dTDP-glucose 4,6-dehydratase 2
6. rffH (b3789): glucose-1-phosphate thymidylyltransferase 2
7. rffC (b3790): dTDP-4-amino-4,6-dideoxy-D-galactose acyltransferase
8. wecE (b3791): dTDP-4-dehydro-6-deoxy-D-glucose transaminase
9. wzxE (b3792): lipid IIIECA flippase
10. wecF (b4481): TDP-N-acetylfucosamine:lipid II N-acetylfucosaminyltransferase
11. wzyE (b3793): enterobacterial common antigen polymerase
12. rffM (b3794): UDP-N-acetyl-D-mannosaminuronic acid transferase

Transcription units:
- wecA, wzzE, wecB, wecC, rffG, rffH, rffC, wecE, wzxE, wecF, wzyE, rffM, from promoter rfep (sigma70), start -116 from wecA, sequence aatgccgcgctggcgatgttaggaaaattcctggaatttgctggcatgttatgcaatttgCatatcaaatggttaattttt; repressed by NsrR. Weak evidence.
